Organism: Pseudomonas aeruginosa PAO1
Source: PAMDB

## Proteins
Threonine synthase (thrC, PA3735); Homoserine kinase (thrB, PA5495); homoserine kinase (thrH, PA1757)

## Metabolites
Hydrogen ion; ATP; ADP; Water; phosphate; L-Threonine; L-Homoserine; O-phospho-L-homoserine

Pathway: L-threonine biosynthesis (HOMOSER-THRESYN-PWY)